Reaction: Levopimarinal <=> Levopimaric acid
KEGG reaction R06358

[Equation]
Levopimarinal <=> Levopimaric acid

[Compounds]
* Levopimarinal (C11886, C20H30O)
* Levopimaric acid (C11888, C20H30O2)

[Substrate-product pairs]
* Levopimarinal / Levopimaric acid (RC01563)

[Pathways]
* Diterpenoid biosynthesis (map00904)
* Biosynthesis of secondary metabolites (map01110)

[Comment]
* incomplete reaction
